Fyn activates divergent signaling cascades in effector lymphocytes
Controlling Cytokine Release Syndrome to Harness the Full Potential of CAR-Based Cellular Therapy. Monica S. Thakar, et al. Front Oncol. 2019;9:1529. PMC7006459, F1

Fyn activates divergent signaling cascades in effector lymphocytes. Signaling via the Lck→Fyn→ADAP→CARMA1→Bcl10 pathway that is obligatory for the production of inflammatory cytokines. Divergent signaling via the Lck→Fyn→PI(3)K pathway primarily facilitates cell-mediated cytotoxicity. Lack of ADAP significantly reduces pro-inflammatory cytokine production without affecting cell-mediated cytotoxicity in pre-clinical models.

Candidate Homo sapiens genes, from OCR of the figure and alias matching: LCK, FYN, PTEN, LAT, BCL10, MALT1
Candidate Mus musculus genes, from OCR of the figure and alias matching: Lck, Fyn, Pten, Lat, Bcl10, Malt1
